Nova1 (MGI:MGI:104297)
Organism: Mus musculus
Type: Gene Ontology causal activity model

Annotated activities:
- Nova1 has RNA binding [direct assay: PMID 27378374]
- Nova1 has mRNA 3'-UTR binding [direct assay: PMID 27378374]
- Nova1 has mRNA binding; occurs in brain [direct assay: PMID 10719891]
- Nova1 acts causally upstream of or within regulation of RNA metabolic process [genetic interaction: PMID 23359859]
- Nova1 acts causally upstream of or within mRNA splicing, via spliceosome [direct assay: PMID 10719891]
- Nova1 has protein binding; input Ptbp2 [physical interaction: PMID 10829067]
Other statements:
- Nova1 (located in nucleus) [curator inference: PMID 10719891]